Relations of Homo sapiens SIGLECL1 in Comparative Toxicogenomics Database, through Pathway Commons
Pathway Commons computed the links between genes from records about chemicals. Many just mean that two genes share a chemical or a treatment in the cited papers.

SIGLECL1 has its state changed by CXCL8 [PMID 25435355, 28238931]; HSPA1A [PMID 25435355, 31730894].
SIGLECL1 is affected by S-(1,2-dichlorovinyl)-L-cysteine [PMID 35811015]; benzo[a]pyrene [PMID 25435355, 27901495]; lipopolysaccharide [PMID 35811015]; silicon dioxide [PMID 25895662]; valproic acid [PMID 29154799].